a jasmonyl-L-isoleucinate + NADPH + O2 + H(+) = L-isoleucine-12-hydroxyjasmonate + NADP(+) + H2O
Rhea reaction RHEA:55164

Left side:
- a jasmonyl-L-isoleucinate [N-[(3R)-jasmonyl]-L-isoleucinate]: CHEBI:138627; formula C18H28NO4, charge -1; SMILES CC/C=C\CC1C(=O)CC[C@@H]1CC(=O)N[C@H](C(=O)[O-])[C@@H](C)CC
- NADPH [NADPH(4−)]: CHEBI:57783; formula C21H26N7O17P3, charge -4; SMILES NC(=O)C1=CN([C@@H]2O[C@H](COP(=O)([O-])OP(=O)([O-])OC[C@H]3O[C@@H](n4cnc5c(N)ncnc54)[C@H](OP(=O)([O-])[O-])[C@@H]3O)[C@@H](O)[C@H]2O)C=CC1
- O2 [dioxygen]: CHEBI:15379; formula O2, charge 0; SMILES O=O
- H(+) [hydron]: CHEBI:15378; formula H, charge 1; SMILES [H+]
Right side:
- L-isoleucine-12-hydroxyjasmonate [N-[(3R)-12-hydroxyjasmonyl]-L-isoleucinate]: CHEBI:138626; formula C18H28NO5, charge -1; SMILES CC[C@H](C)[C@H](NC(=O)C[C@H]1CCC(=O)C1C/C=C\CCO)C(=O)[O-]
- NADP(+) [NADP(3−)]: CHEBI:58349; formula C21H25N7O17P3, charge -3; SMILES NC(=O)c1ccc[n+]([C@@H]2O[C@H](COP(=O)([O-])OP(=O)([O-])OC[C@H]3O[C@@H](n4cnc5c(N)ncnc54)[C@H](OP(=O)([O-])[O-])[C@@H]3O)[C@@H](O)[C@H]2O)c1
- H2O [water]: CHEBI:15377; formula H2O, charge 0; SMILES O
Reaction SMILES (left to right): CC/C=C\CC1C(=O)CC[C@@H]1CC(=O)N[C@H](C(=O)[O-])[C@@H](C)CC.NC(=O)C1=CN([C@@H]2O[C@H](COP(=O)([O-])OP(=O)([O-])OC[C@H]3O[C@@H](N4C=NC5=C4N=CN=C5N)[C@H](OP(=O)([O-])[O-])[C@@H]3O)[C@@H](O)[C@H]2O)C=CC1.O=O.[H+]>>CC[C@H](C)[C@H](NC(=O)C[C@H]1CCC(=O)C1C/C=C\CCO)C(=O)[O-].NC(=O)C1=CC=C[N+]([C@@H]2O[C@H](COP(=O)([O-])OP(=O)([O-])OC[C@H]3O[C@@H](N4C=NC5=C4N=CN=C5N)[C@H](OP(=O)([O-])[O-])[C@@H]3O)[C@@H](O)[C@H]2O)=C1.[H]O[H]
Status: approved, chemically balanced.
Cross-references: MetaCyc RXN-18489
General form of 1 reaction(s):
- L-isoleucine-(+)-7-isojasmonate + NADPH + O2 + H(+) = L-isoleucine-(+)-12-hydroxy-7-isojasmonate + NADP(+) + H2O (RHEA:54808)

Enzymes curated in Swiss-Prot (1 proteins, 1 organisms):
- Arabidopsis thaliana (Mouse-ear cress): CYP94B3, Cytochrome P450 94B3 (Q9SMP5; physiological direction left-to-right; experimental; PMID:21576464)

Literature: PMID:21576464
